Automatic matches of the figure's words to Homo sapiens gene names (unchecked): APC, PC, CXCL13
Automatic matches of the figure's words to Mus musculus gene names (unchecked): Apc, pc, Cxcl13

Caption: Schematic Ig synthesis pathway. Naïve B-cells are classically recruited in lymphoid organs where they undergo somatic hypermutation, proliferate, and recirculate as short-lived plasmablasts (PB). PB migrate to bone marrow, differentiate to long-lived plasma cells (PC), and synthesize the bulk of plasmatic IgG. However, secondary/tertiary lymphoid organs may also retain PC in survival niches, where they participate in IgG synthesis.
Paper: Does Disease-Irrelevant Intrathecal Synthesis in Multiple Sclerosis Make Sense in the Light of Tertiary Lymphoid Organs?. Mickael Bonnan. Front Neurol. 2014;5:27. PMC3949135, F1
Pathway figure: Schematic Ig synthesis pathway
